entinostat (part 2 of 13)
Homo sapiens, Comparative Toxicogenomics Database, MeSH C118739

- [NOG protein co-treated with entinostat co-treated with dorsomorphin co-treated with 4-(5-benzo(1,3)dioxol-5-yl-4-pyridin-2-yl-1H-imidazol-2-yl)benzamide] results in decreased expression of AFDN-DT mRNA (PMID 27188386)
- [NOG protein co-treated with entinostat co-treated with dorsomorphin co-treated with 4-(5-benzo(1,3)dioxol-5-yl-4-pyridin-2-yl-1H-imidazol-2-yl)benzamide] results in decreased expression of AGO4 mRNA (PMID 27188386)
- [NOG protein co-treated with entinostat co-treated with dorsomorphin co-treated with 4-(5-benzo(1,3)dioxol-5-yl-4-pyridin-2-yl-1H-imidazol-2-yl)benzamide] results in increased expression of AGPAT2 mRNA (PMID 27188386)
- [NOG protein co-treated with entinostat co-treated with dorsomorphin co-treated with 4-(5-benzo(1,3)dioxol-5-yl-4-pyridin-2-yl-1H-imidazol-2-yl)benzamide] results in decreased expression of AHI1 mRNA (PMID 27188386)
- [NOG protein co-treated with entinostat co-treated with dorsomorphin co-treated with 4-(5-benzo(1,3)dioxol-5-yl-4-pyridin-2-yl-1H-imidazol-2-yl)benzamide] results in increased expression of AHNAK2 mRNA (PMID 27188386)
- [fludarabine co-treated with entinostat] results in increased secretion of AIFM1 protein (PMID 15059916)
- [NOG protein co-treated with entinostat co-treated with dorsomorphin co-treated with 4-(5-benzo(1,3)dioxol-5-yl-4-pyridin-2-yl-1H-imidazol-2-yl)benzamide] results in increased expression of AJAP1 mRNA (PMID 27188386)
- [NOG protein co-treated with entinostat co-treated with dorsomorphin co-treated with 4-(5-benzo(1,3)dioxol-5-yl-4-pyridin-2-yl-1H-imidazol-2-yl)benzamide] results in decreased expression of AJUBA mRNA (PMID 27188386)
- [NOG protein co-treated with entinostat co-treated with dorsomorphin co-treated with 4-(5-benzo(1,3)dioxol-5-yl-4-pyridin-2-yl-1H-imidazol-2-yl)benzamide] results in increased expression of AK4 mRNA (PMID 27188386)
- [NOG protein co-treated with entinostat co-treated with dorsomorphin co-treated with 4-(5-benzo(1,3)dioxol-5-yl-4-pyridin-2-yl-1H-imidazol-2-yl)benzamide] results in increased expression of AKAP1 mRNA (PMID 27188386)
- [NOG protein co-treated with entinostat co-treated with dorsomorphin co-treated with 4-(5-benzo(1,3)dioxol-5-yl-4-pyridin-2-yl-1H-imidazol-2-yl)benzamide] results in decreased expression of AKT3 mRNA (PMID 27188386)
- [NOG protein co-treated with entinostat co-treated with dorsomorphin co-treated with 4-(5-benzo(1,3)dioxol-5-yl-4-pyridin-2-yl-1H-imidazol-2-yl)benzamide] results in decreased expression of ALDH1A2 mRNA (PMID 27188386)
- [NOG protein co-treated with entinostat co-treated with dorsomorphin co-treated with 4-(5-benzo(1,3)dioxol-5-yl-4-pyridin-2-yl-1H-imidazol-2-yl)benzamide] results in increased expression of ALDH1A3 mRNA (PMID 27188386)
- [NOG protein co-treated with entinostat co-treated with dorsomorphin co-treated with 4-(5-benzo(1,3)dioxol-5-yl-4-pyridin-2-yl-1H-imidazol-2-yl)benzamide] results in increased expression of ALDH1B1 mRNA (PMID 27188386)
- [NOG protein co-treated with entinostat co-treated with dorsomorphin co-treated with 4-(5-benzo(1,3)dioxol-5-yl-4-pyridin-2-yl-1H-imidazol-2-yl)benzamide] results in increased expression of ALDH1L2 mRNA (PMID 27188386)
- [NOG protein co-treated with entinostat co-treated with dorsomorphin co-treated with 4-(5-benzo(1,3)dioxol-5-yl-4-pyridin-2-yl-1H-imidazol-2-yl)benzamide] results in increased expression of ALKAL2 mRNA (PMID 27188386)
- [NOG protein co-treated with entinostat co-treated with dorsomorphin co-treated with 4-(5-benzo(1,3)dioxol-5-yl-4-pyridin-2-yl-1H-imidazol-2-yl)benzamide] results in increased expression of AMBP mRNA (PMID 27188386)
- [NOG protein co-treated with entinostat co-treated with dorsomorphin co-treated with 4-(5-benzo(1,3)dioxol-5-yl-4-pyridin-2-yl-1H-imidazol-2-yl)benzamide] results in increased expression of ANG mRNA (PMID 27188386)
- [NOG protein co-treated with entinostat co-treated with dorsomorphin co-treated with 4-(5-benzo(1,3)dioxol-5-yl-4-pyridin-2-yl-1H-imidazol-2-yl)benzamide] results in increased expression of ANK2 mRNA (PMID 27188386)
- [NOG protein co-treated with entinostat co-treated with dorsomorphin co-treated with 4-(5-benzo(1,3)dioxol-5-yl-4-pyridin-2-yl-1H-imidazol-2-yl)benzamide] results in increased expression of ANKEF1 mRNA (PMID 27188386)
- [NOG protein co-treated with entinostat co-treated with dorsomorphin co-treated with 4-(5-benzo(1,3)dioxol-5-yl-4-pyridin-2-yl-1H-imidazol-2-yl)benzamide] results in increased expression of ANKH mRNA (PMID 27188386)
- [NOG protein co-treated with entinostat co-treated with dorsomorphin co-treated with 4-(5-benzo(1,3)dioxol-5-yl-4-pyridin-2-yl-1H-imidazol-2-yl)benzamide] results in increased expression of ANKLE1 mRNA (PMID 27188386)
- [NOG protein co-treated with entinostat co-treated with dorsomorphin co-treated with 4-(5-benzo(1,3)dioxol-5-yl-4-pyridin-2-yl-1H-imidazol-2-yl)benzamide] results in decreased expression of ANKRD28 mRNA (PMID 27188386)
- [NOG protein co-treated with entinostat co-treated with dorsomorphin co-treated with 4-(5-benzo(1,3)dioxol-5-yl-4-pyridin-2-yl-1H-imidazol-2-yl)benzamide] results in decreased expression of ANKRD37 mRNA (PMID 27188386)
- [NOG protein co-treated with entinostat co-treated with dorsomorphin co-treated with 4-(5-benzo(1,3)dioxol-5-yl-4-pyridin-2-yl-1H-imidazol-2-yl)benzamide] results in decreased expression of ANKRD44 mRNA (PMID 27188386)
- [NOG protein co-treated with entinostat co-treated with dorsomorphin co-treated with 4-(5-benzo(1,3)dioxol-5-yl-4-pyridin-2-yl-1H-imidazol-2-yl)benzamide] results in decreased expression of ANKS1B mRNA (PMID 27188386)
- [NOG protein co-treated with entinostat co-treated with dorsomorphin co-treated with 4-(5-benzo(1,3)dioxol-5-yl-4-pyridin-2-yl-1H-imidazol-2-yl)benzamide] results in increased expression of ANO3 mRNA (PMID 27188386)
- [NOG protein co-treated with entinostat co-treated with dorsomorphin co-treated with 4-(5-benzo(1,3)dioxol-5-yl-4-pyridin-2-yl-1H-imidazol-2-yl)benzamide] results in increased expression of ANTXR1 mRNA (PMID 27188386)
- [NOG protein co-treated with entinostat co-treated with dorsomorphin co-treated with 4-(5-benzo(1,3)dioxol-5-yl-4-pyridin-2-yl-1H-imidazol-2-yl)benzamide] results in decreased expression of ANTXR2 mRNA (PMID 27188386)
- [NOG protein co-treated with entinostat co-treated with dorsomorphin co-treated with 4-(5-benzo(1,3)dioxol-5-yl-4-pyridin-2-yl-1H-imidazol-2-yl)benzamide] results in increased expression of ANXA2 mRNA (PMID 27188386)
- [NOG protein co-treated with entinostat co-treated with dorsomorphin co-treated with 4-(5-benzo(1,3)dioxol-5-yl-4-pyridin-2-yl-1H-imidazol-2-yl)benzamide] results in increased expression of ANXA2P2 mRNA (PMID 27188386)
- [NOG protein co-treated with entinostat co-treated with dorsomorphin co-treated with 4-(5-benzo(1,3)dioxol-5-yl-4-pyridin-2-yl-1H-imidazol-2-yl)benzamide] results in increased expression of ANXA4 mRNA (PMID 27188386)
- [NOG protein co-treated with entinostat co-treated with dorsomorphin co-treated with 4-(5-benzo(1,3)dioxol-5-yl-4-pyridin-2-yl-1H-imidazol-2-yl)benzamide] results in increased expression of ANXA9 mRNA (PMID 27188386)
- [NOG protein co-treated with entinostat co-treated with dorsomorphin co-treated with 4-(5-benzo(1,3)dioxol-5-yl-4-pyridin-2-yl-1H-imidazol-2-yl)benzamide] results in increased expression of AP1M2 mRNA (PMID 27188386)
- [NOG protein co-treated with entinostat co-treated with dorsomorphin co-treated with 4-(5-benzo(1,3)dioxol-5-yl-4-pyridin-2-yl-1H-imidazol-2-yl)benzamide] results in increased expression of AP1S3 mRNA (PMID 27188386)
- [NOG protein co-treated with entinostat co-treated with dorsomorphin co-treated with 4-(5-benzo(1,3)dioxol-5-yl-4-pyridin-2-yl-1H-imidazol-2-yl)benzamide] results in decreased expression of AP3M1 mRNA (PMID 27188386)
- [NOG protein co-treated with entinostat co-treated with dorsomorphin co-treated with 4-(5-benzo(1,3)dioxol-5-yl-4-pyridin-2-yl-1H-imidazol-2-yl)benzamide] results in decreased expression of APBA2 mRNA (PMID 27188386)
- [NOG protein co-treated with entinostat co-treated with dorsomorphin co-treated with 4-(5-benzo(1,3)dioxol-5-yl-4-pyridin-2-yl-1H-imidazol-2-yl)benzamide] results in increased expression of APBB2 mRNA (PMID 27188386)
- [NOG protein co-treated with entinostat co-treated with dorsomorphin co-treated with 4-(5-benzo(1,3)dioxol-5-yl-4-pyridin-2-yl-1H-imidazol-2-yl)benzamide] results in increased expression of APH1B mRNA (PMID 27188386)
- [NOG protein co-treated with entinostat co-treated with dorsomorphin co-treated with 4-(5-benzo(1,3)dioxol-5-yl-4-pyridin-2-yl-1H-imidazol-2-yl)benzamide] results in increased expression of APOBEC3B mRNA (PMID 27188386)
- [NOG protein co-treated with entinostat co-treated with dorsomorphin co-treated with 4-(5-benzo(1,3)dioxol-5-yl-4-pyridin-2-yl-1H-imidazol-2-yl)benzamide] results in increased expression of APOE mRNA (PMID 27188386)
- [NOG protein co-treated with entinostat co-treated with dorsomorphin co-treated with 4-(5-benzo(1,3)dioxol-5-yl-4-pyridin-2-yl-1H-imidazol-2-yl)benzamide] results in decreased expression of APOLD1 mRNA (PMID 27188386)
- [NOG protein co-treated with entinostat co-treated with dorsomorphin co-treated with 4-(5-benzo(1,3)dioxol-5-yl-4-pyridin-2-yl-1H-imidazol-2-yl)benzamide] results in decreased expression of ARHGAP29 mRNA (PMID 27188386)
- [NOG protein co-treated with entinostat co-treated with dorsomorphin co-treated with 4-(5-benzo(1,3)dioxol-5-yl-4-pyridin-2-yl-1H-imidazol-2-yl)benzamide] results in increased expression of ARHGAP42 mRNA (PMID 27188386)
- [NOG protein co-treated with entinostat co-treated with dorsomorphin co-treated with 4-(5-benzo(1,3)dioxol-5-yl-4-pyridin-2-yl-1H-imidazol-2-yl)benzamide] results in decreased expression of ARHGAP5 mRNA (PMID 27188386)
- [NOG protein co-treated with entinostat co-treated with dorsomorphin co-treated with 4-(5-benzo(1,3)dioxol-5-yl-4-pyridin-2-yl-1H-imidazol-2-yl)benzamide] results in increased expression of ARHGAP9 mRNA (PMID 27188386)
- [NOG protein co-treated with entinostat co-treated with dorsomorphin co-treated with 4-(5-benzo(1,3)dioxol-5-yl-4-pyridin-2-yl-1H-imidazol-2-yl)benzamide] results in increased expression of ARHGEF3 mRNA (PMID 27188386)
- [NOG protein co-treated with entinostat co-treated with dorsomorphin co-treated with 4-(5-benzo(1,3)dioxol-5-yl-4-pyridin-2-yl-1H-imidazol-2-yl)benzamide] results in decreased expression of ARK2C mRNA (PMID 27188386)
- [NOG protein co-treated with entinostat co-treated with dorsomorphin co-treated with 4-(5-benzo(1,3)dioxol-5-yl-4-pyridin-2-yl-1H-imidazol-2-yl)benzamide] results in decreased expression of ARL3 mRNA (PMID 27188386)
- [NOG protein co-treated with entinostat co-treated with dorsomorphin co-treated with 4-(5-benzo(1,3)dioxol-5-yl-4-pyridin-2-yl-1H-imidazol-2-yl)benzamide] results in decreased expression of ARL4C mRNA (PMID 27188386)
- [NOG protein co-treated with entinostat co-treated with dorsomorphin co-treated with 4-(5-benzo(1,3)dioxol-5-yl-4-pyridin-2-yl-1H-imidazol-2-yl)benzamide] results in increased expression of ARL5B mRNA (PMID 27188386)
- [NOG protein co-treated with entinostat co-treated with dorsomorphin co-treated with 4-(5-benzo(1,3)dioxol-5-yl-4-pyridin-2-yl-1H-imidazol-2-yl)benzamide] results in decreased expression of ARNT2 mRNA (PMID 27188386)
- [NOG protein co-treated with entinostat co-treated with dorsomorphin co-treated with 4-(5-benzo(1,3)dioxol-5-yl-4-pyridin-2-yl-1H-imidazol-2-yl)benzamide] results in increased expression of ARRB1 mRNA (PMID 27188386)
- [NOG protein co-treated with entinostat co-treated with dorsomorphin co-treated with 4-(5-benzo(1,3)dioxol-5-yl-4-pyridin-2-yl-1H-imidazol-2-yl)benzamide] results in decreased expression of ARRDC4 mRNA (PMID 27188386)
- [NOG protein co-treated with entinostat co-treated with dorsomorphin co-treated with 4-(5-benzo(1,3)dioxol-5-yl-4-pyridin-2-yl-1H-imidazol-2-yl)benzamide] results in decreased expression of ARSD mRNA (PMID 27188386)
- [NOG protein co-treated with entinostat co-treated with dorsomorphin co-treated with 4-(5-benzo(1,3)dioxol-5-yl-4-pyridin-2-yl-1H-imidazol-2-yl)benzamide] results in decreased expression of ARX mRNA (PMID 27188386)
- [NOG protein co-treated with entinostat co-treated with dorsomorphin co-treated with 4-(5-benzo(1,3)dioxol-5-yl-4-pyridin-2-yl-1H-imidazol-2-yl)benzamide] results in increased expression of ASAP3 mRNA (PMID 27188386)
- [NOG protein co-treated with entinostat co-treated with dorsomorphin co-treated with 4-(5-benzo(1,3)dioxol-5-yl-4-pyridin-2-yl-1H-imidazol-2-yl)benzamide] results in decreased expression of ASIC1 mRNA (PMID 27188386)
- [NOG protein co-treated with entinostat co-treated with dorsomorphin co-treated with 4-(5-benzo(1,3)dioxol-5-yl-4-pyridin-2-yl-1H-imidazol-2-yl)benzamide] results in increased expression of ASNS mRNA (PMID 27188386)
- [NOG protein co-treated with entinostat co-treated with dorsomorphin co-treated with 4-(5-benzo(1,3)dioxol-5-yl-4-pyridin-2-yl-1H-imidazol-2-yl)benzamide] results in increased expression of ASS1 mRNA (PMID 27188386)
- [NOG protein co-treated with entinostat co-treated with dorsomorphin co-treated with 4-(5-benzo(1,3)dioxol-5-yl-4-pyridin-2-yl-1H-imidazol-2-yl)benzamide] results in decreased expression of ASTN1 mRNA (PMID 27188386)
- [NOG protein co-treated with entinostat co-treated with dorsomorphin co-treated with 4-(5-benzo(1,3)dioxol-5-yl-4-pyridin-2-yl-1H-imidazol-2-yl)benzamide] results in decreased expression of ASXL3 mRNA (PMID 27188386)
- [NOG protein co-treated with entinostat co-treated with dorsomorphin co-treated with 4-(5-benzo(1,3)dioxol-5-yl-4-pyridin-2-yl-1H-imidazol-2-yl)benzamide] results in increased expression of ATF5 mRNA (PMID 27188386)
- [NOG protein co-treated with entinostat co-treated with dorsomorphin co-treated with 4-(5-benzo(1,3)dioxol-5-yl-4-pyridin-2-yl-1H-imidazol-2-yl)benzamide] results in decreased expression of ATL1 mRNA (PMID 27188386)
- [NOG protein co-treated with entinostat co-treated with dorsomorphin co-treated with 4-(5-benzo(1,3)dioxol-5-yl-4-pyridin-2-yl-1H-imidazol-2-yl)benzamide] results in decreased expression of ATOSB mRNA (PMID 27188386)
- [NOG protein co-treated with entinostat co-treated with dorsomorphin co-treated with 4-(5-benzo(1,3)dioxol-5-yl-4-pyridin-2-yl-1H-imidazol-2-yl)benzamide] results in increased expression of ATP1B2 mRNA (PMID 27188386)
- [NOG protein co-treated with entinostat co-treated with dorsomorphin co-treated with 4-(5-benzo(1,3)dioxol-5-yl-4-pyridin-2-yl-1H-imidazol-2-yl)benzamide] results in increased expression of ATP23 mRNA (PMID 27188386)
- [NOG protein co-treated with entinostat co-treated with dorsomorphin co-treated with 4-(5-benzo(1,3)dioxol-5-yl-4-pyridin-2-yl-1H-imidazol-2-yl)benzamide] results in increased expression of ATP2A3 mRNA (PMID 27188386)
- [NOG protein co-treated with entinostat co-treated with dorsomorphin co-treated with 4-(5-benzo(1,3)dioxol-5-yl-4-pyridin-2-yl-1H-imidazol-2-yl)benzamide] results in decreased expression of ATP2B1-AS1 mRNA (PMID 27188386)
- [NOG protein co-treated with entinostat co-treated with dorsomorphin co-treated with 4-(5-benzo(1,3)dioxol-5-yl-4-pyridin-2-yl-1H-imidazol-2-yl)benzamide] results in increased expression of ATP2C2 mRNA (PMID 27188386)
- [NOG protein co-treated with entinostat co-treated with dorsomorphin co-treated with 4-(5-benzo(1,3)dioxol-5-yl-4-pyridin-2-yl-1H-imidazol-2-yl)benzamide] results in decreased expression of ATP6V0A2 mRNA (PMID 27188386)
- [NOG protein co-treated with entinostat co-treated with dorsomorphin co-treated with 4-(5-benzo(1,3)dioxol-5-yl-4-pyridin-2-yl-1H-imidazol-2-yl)benzamide] results in decreased expression of ATP7A mRNA (PMID 27188386)
- [NOG protein co-treated with entinostat co-treated with dorsomorphin co-treated with 4-(5-benzo(1,3)dioxol-5-yl-4-pyridin-2-yl-1H-imidazol-2-yl)benzamide] results in increased expression of ATP8B1 mRNA (PMID 27188386)
- [NOG protein co-treated with entinostat co-treated with dorsomorphin co-treated with 4-(5-benzo(1,3)dioxol-5-yl-4-pyridin-2-yl-1H-imidazol-2-yl)benzamide] results in increased expression of ATP8B3 mRNA (PMID 27188386)
- [NOG protein co-treated with entinostat co-treated with dorsomorphin co-treated with 4-(5-benzo(1,3)dioxol-5-yl-4-pyridin-2-yl-1H-imidazol-2-yl)benzamide] results in decreased expression of B3GALNT1 mRNA (PMID 27188386)
- [NOG protein co-treated with entinostat co-treated with dorsomorphin co-treated with 4-(5-benzo(1,3)dioxol-5-yl-4-pyridin-2-yl-1H-imidazol-2-yl)benzamide] results in increased expression of B3GALT5-AS1 mRNA (PMID 27188386)
- [NOG protein co-treated with entinostat co-treated with dorsomorphin co-treated with 4-(5-benzo(1,3)dioxol-5-yl-4-pyridin-2-yl-1H-imidazol-2-yl)benzamide] results in decreased expression of B3GNT5 mRNA (PMID 27188386)
- [NOG protein co-treated with entinostat co-treated with dorsomorphin co-treated with 4-(5-benzo(1,3)dioxol-5-yl-4-pyridin-2-yl-1H-imidazol-2-yl)benzamide] results in increased expression of B3GNT7 mRNA (PMID 27188386)
- [NOG protein co-treated with entinostat co-treated with dorsomorphin co-treated with 4-(5-benzo(1,3)dioxol-5-yl-4-pyridin-2-yl-1H-imidazol-2-yl)benzamide] results in decreased expression of BAALC mRNA (PMID 27188386)
- [NOG protein co-treated with entinostat co-treated with dorsomorphin co-treated with 4-(5-benzo(1,3)dioxol-5-yl-4-pyridin-2-yl-1H-imidazol-2-yl)benzamide] results in decreased expression of BACE1 mRNA (PMID 27188386)
- [NOG protein co-treated with entinostat co-treated with dorsomorphin co-treated with 4-(5-benzo(1,3)dioxol-5-yl-4-pyridin-2-yl-1H-imidazol-2-yl)benzamide] results in increased expression of BACE2 mRNA (PMID 27188386)
- [NOG protein co-treated with entinostat co-treated with dorsomorphin co-treated with 4-(5-benzo(1,3)dioxol-5-yl-4-pyridin-2-yl-1H-imidazol-2-yl)benzamide] results in increased expression of BAG2 mRNA (PMID 27188386)
- [NOG protein co-treated with entinostat co-treated with dorsomorphin co-treated with 4-(5-benzo(1,3)dioxol-5-yl-4-pyridin-2-yl-1H-imidazol-2-yl)benzamide] results in decreased expression of BAIAP2-DT mRNA (PMID 27188386)
- [NOG protein co-treated with entinostat co-treated with dorsomorphin co-treated with 4-(5-benzo(1,3)dioxol-5-yl-4-pyridin-2-yl-1H-imidazol-2-yl)benzamide] results in increased expression of BAMBI mRNA (PMID 27188386)
- [NOG protein co-treated with entinostat co-treated with dorsomorphin co-treated with 4-(5-benzo(1,3)dioxol-5-yl-4-pyridin-2-yl-1H-imidazol-2-yl)benzamide] results in decreased expression of BAZ2B mRNA (PMID 27188386)
- entinostat promotes the reaction [Etoposide results in increased expression of BBC3 protein] (PMID 25699604)
- Etoposide promotes the reaction [entinostat results in increased expression of BBC3 protein] (PMID 25699604)
- [NOG protein co-treated with entinostat co-treated with dorsomorphin co-treated with 4-(5-benzo(1,3)dioxol-5-yl-4-pyridin-2-yl-1H-imidazol-2-yl)benzamide] results in decreased expression of BBIP1 mRNA (PMID 27188386)
- [NOG protein co-treated with entinostat co-treated with dorsomorphin co-treated with 4-(5-benzo(1,3)dioxol-5-yl-4-pyridin-2-yl-1H-imidazol-2-yl)benzamide] results in increased expression of BBS9 mRNA (PMID 27188386)
- [NOG protein co-treated with entinostat co-treated with dorsomorphin co-treated with 4-(5-benzo(1,3)dioxol-5-yl-4-pyridin-2-yl-1H-imidazol-2-yl)benzamide] results in decreased expression of BCHE mRNA (PMID 27188386)
- [NOG protein co-treated with entinostat co-treated with dorsomorphin co-treated with 4-(5-benzo(1,3)dioxol-5-yl-4-pyridin-2-yl-1H-imidazol-2-yl)benzamide] results in increased expression of BCL11A mRNA (PMID 27188386)
- [NOG protein co-treated with entinostat co-treated with dorsomorphin co-treated with 4-(5-benzo(1,3)dioxol-5-yl-4-pyridin-2-yl-1H-imidazol-2-yl)benzamide] results in decreased expression of BCL2 mRNA (PMID 27188386)
- [NOG protein co-treated with entinostat co-treated with dorsomorphin co-treated with 4-(5-benzo(1,3)dioxol-5-yl-4-pyridin-2-yl-1H-imidazol-2-yl)benzamide] results in decreased expression of BCL2L11 mRNA (PMID 27188386)
- [NOG protein co-treated with entinostat co-treated with dorsomorphin co-treated with 4-(5-benzo(1,3)dioxol-5-yl-4-pyridin-2-yl-1H-imidazol-2-yl)benzamide] results in decreased expression of BCO1 mRNA (PMID 27188386)
- [NOG protein co-treated with entinostat co-treated with dorsomorphin co-treated with 4-(5-benzo(1,3)dioxol-5-yl-4-pyridin-2-yl-1H-imidazol-2-yl)benzamide] results in increased expression of BDH1 mRNA (PMID 27188386)
- [NOG protein co-treated with entinostat co-treated with dorsomorphin co-treated with 4-(5-benzo(1,3)dioxol-5-yl-4-pyridin-2-yl-1H-imidazol-2-yl)benzamide] results in increased expression of BEND3 mRNA (PMID 27188386)
- [NOG protein co-treated with entinostat co-treated with dorsomorphin co-treated with 4-(5-benzo(1,3)dioxol-5-yl-4-pyridin-2-yl-1H-imidazol-2-yl)benzamide] results in decreased expression of BEND5 mRNA (PMID 27188386)
- [NOG protein co-treated with entinostat co-treated with dorsomorphin co-treated with 4-(5-benzo(1,3)dioxol-5-yl-4-pyridin-2-yl-1H-imidazol-2-yl)benzamide] results in increased expression of BEST2 mRNA (PMID 27188386)
- [NOG protein co-treated with entinostat co-treated with dorsomorphin co-treated with 4-(5-benzo(1,3)dioxol-5-yl-4-pyridin-2-yl-1H-imidazol-2-yl)benzamide] results in decreased expression of BEST4 mRNA (PMID 27188386)
- [NOG protein co-treated with entinostat co-treated with dorsomorphin co-treated with 4-(5-benzo(1,3)dioxol-5-yl-4-pyridin-2-yl-1H-imidazol-2-yl)benzamide] results in increased expression of BEX5 mRNA (PMID 27188386)
- [NOG protein co-treated with entinostat co-treated with dorsomorphin co-treated with 4-(5-benzo(1,3)dioxol-5-yl-4-pyridin-2-yl-1H-imidazol-2-yl)benzamide] results in increased expression of BICD1 mRNA (PMID 27188386)
- [NOG protein co-treated with entinostat co-treated with dorsomorphin co-treated with 4-(5-benzo(1,3)dioxol-5-yl-4-pyridin-2-yl-1H-imidazol-2-yl)benzamide] results in increased expression of BLVRB mRNA (PMID 27188386)
- [NOG protein co-treated with entinostat co-treated with dorsomorphin co-treated with 4-(5-benzo(1,3)dioxol-5-yl-4-pyridin-2-yl-1H-imidazol-2-yl)benzamide] results in increased expression of BMP2 mRNA (PMID 27188386)
- [NOG protein co-treated with entinostat co-treated with dorsomorphin co-treated with 4-(5-benzo(1,3)dioxol-5-yl-4-pyridin-2-yl-1H-imidazol-2-yl)benzamide] results in increased expression of BMP5 mRNA (PMID 27188386)
- [NOG protein co-treated with entinostat co-treated with dorsomorphin co-treated with 4-(5-benzo(1,3)dioxol-5-yl-4-pyridin-2-yl-1H-imidazol-2-yl)benzamide] results in increased expression of BMP7 mRNA (PMID 27188386)
- [NOG protein co-treated with entinostat co-treated with dorsomorphin co-treated with 4-(5-benzo(1,3)dioxol-5-yl-4-pyridin-2-yl-1H-imidazol-2-yl)benzamide] results in increased expression of BMPER mRNA (PMID 27188386)
- [NOG protein co-treated with entinostat co-treated with dorsomorphin co-treated with 4-(5-benzo(1,3)dioxol-5-yl-4-pyridin-2-yl-1H-imidazol-2-yl)benzamide] results in decreased expression of BMPR1B mRNA (PMID 27188386)
- [NOG protein co-treated with entinostat co-treated with dorsomorphin co-treated with 4-(5-benzo(1,3)dioxol-5-yl-4-pyridin-2-yl-1H-imidazol-2-yl)benzamide] results in increased expression of BNC2 mRNA (PMID 27188386)
- [NOG protein co-treated with entinostat co-treated with dorsomorphin co-treated with 4-(5-benzo(1,3)dioxol-5-yl-4-pyridin-2-yl-1H-imidazol-2-yl)benzamide] results in increased expression of BRI3BP mRNA (PMID 27188386)
- [NOG protein co-treated with entinostat co-treated with dorsomorphin co-treated with 4-(5-benzo(1,3)dioxol-5-yl-4-pyridin-2-yl-1H-imidazol-2-yl)benzamide] results in increased expression of BRINP1 mRNA (PMID 27188386)
- [NOG protein co-treated with entinostat co-treated with dorsomorphin co-treated with 4-(5-benzo(1,3)dioxol-5-yl-4-pyridin-2-yl-1H-imidazol-2-yl)benzamide] results in increased expression of BSPRY mRNA (PMID 27188386)
- [NOG protein co-treated with entinostat co-treated with dorsomorphin co-treated with 4-(5-benzo(1,3)dioxol-5-yl-4-pyridin-2-yl-1H-imidazol-2-yl)benzamide] results in increased expression of C11ORF87 mRNA (PMID 27188386)
- [NOG protein co-treated with entinostat co-treated with dorsomorphin co-treated with 4-(5-benzo(1,3)dioxol-5-yl-4-pyridin-2-yl-1H-imidazol-2-yl)benzamide] results in increased expression of C11ORF96 mRNA (PMID 27188386)
- [NOG protein co-treated with entinostat co-treated with dorsomorphin co-treated with 4-(5-benzo(1,3)dioxol-5-yl-4-pyridin-2-yl-1H-imidazol-2-yl)benzamide] results in increased expression of C12ORF56 mRNA (PMID 27188386)
- [NOG protein co-treated with entinostat co-treated with dorsomorphin co-treated with 4-(5-benzo(1,3)dioxol-5-yl-4-pyridin-2-yl-1H-imidazol-2-yl)benzamide] results in decreased expression of C12ORF76 mRNA (PMID 27188386)
- [NOG protein co-treated with entinostat co-treated with dorsomorphin co-treated with 4-(5-benzo(1,3)dioxol-5-yl-4-pyridin-2-yl-1H-imidazol-2-yl)benzamide] results in increased expression of C14ORF132 mRNA (PMID 27188386)
- [NOG protein co-treated with entinostat co-treated with dorsomorphin co-treated with 4-(5-benzo(1,3)dioxol-5-yl-4-pyridin-2-yl-1H-imidazol-2-yl)benzamide] results in decreased expression of C14ORF39 mRNA (PMID 27188386)
- [NOG protein co-treated with entinostat co-treated with dorsomorphin co-treated with 4-(5-benzo(1,3)dioxol-5-yl-4-pyridin-2-yl-1H-imidazol-2-yl)benzamide] results in increased expression of C16ORF89 mRNA (PMID 27188386)
- [NOG protein co-treated with entinostat co-treated with dorsomorphin co-treated with 4-(5-benzo(1,3)dioxol-5-yl-4-pyridin-2-yl-1H-imidazol-2-yl)benzamide] results in increased expression of C19ORF33 mRNA (PMID 27188386)
- [NOG protein co-treated with entinostat co-treated with dorsomorphin co-treated with 4-(5-benzo(1,3)dioxol-5-yl-4-pyridin-2-yl-1H-imidazol-2-yl)benzamide] results in decreased expression of C1ORF53 mRNA (PMID 27188386)
- [NOG protein co-treated with entinostat co-treated with dorsomorphin co-treated with 4-(5-benzo(1,3)dioxol-5-yl-4-pyridin-2-yl-1H-imidazol-2-yl)benzamide] results in increased expression of C1ORF94 mRNA (PMID 27188386)
- [NOG protein co-treated with entinostat co-treated with dorsomorphin co-treated with 4-(5-benzo(1,3)dioxol-5-yl-4-pyridin-2-yl-1H-imidazol-2-yl)benzamide] results in increased expression of C1QTNF2 mRNA (PMID 27188386)
- [NOG protein co-treated with entinostat co-treated with dorsomorphin co-treated with 4-(5-benzo(1,3)dioxol-5-yl-4-pyridin-2-yl-1H-imidazol-2-yl)benzamide] results in decreased expression of C21ORF58 mRNA (PMID 27188386)
- [NOG protein co-treated with entinostat co-treated with dorsomorphin co-treated with 4-(5-benzo(1,3)dioxol-5-yl-4-pyridin-2-yl-1H-imidazol-2-yl)benzamide] results in decreased expression of C2ORF49 mRNA (PMID 27188386)
- [NOG protein co-treated with entinostat co-treated with dorsomorphin co-treated with 4-(5-benzo(1,3)dioxol-5-yl-4-pyridin-2-yl-1H-imidazol-2-yl)benzamide] results in decreased expression of C2ORF68 mRNA (PMID 27188386)
- [NOG protein co-treated with entinostat co-treated with dorsomorphin co-treated with 4-(5-benzo(1,3)dioxol-5-yl-4-pyridin-2-yl-1H-imidazol-2-yl)benzamide] results in increased expression of C3 mRNA (PMID 27188386)
- [NOG protein co-treated with entinostat co-treated with dorsomorphin co-treated with 4-(5-benzo(1,3)dioxol-5-yl-4-pyridin-2-yl-1H-imidazol-2-yl)benzamide] results in increased expression of C3ORF52 mRNA (PMID 27188386)
- [NOG protein co-treated with entinostat co-treated with dorsomorphin co-treated with 4-(5-benzo(1,3)dioxol-5-yl-4-pyridin-2-yl-1H-imidazol-2-yl)benzamide] results in decreased expression of C5 mRNA (PMID 27188386)
- [NOG protein co-treated with entinostat co-treated with dorsomorphin co-treated with 4-(5-benzo(1,3)dioxol-5-yl-4-pyridin-2-yl-1H-imidazol-2-yl)benzamide] results in decreased expression of C5ORF24 mRNA (PMID 27188386)
- [NOG protein co-treated with entinostat co-treated with dorsomorphin co-treated with 4-(5-benzo(1,3)dioxol-5-yl-4-pyridin-2-yl-1H-imidazol-2-yl)benzamide] results in increased expression of C6ORF132 mRNA (PMID 27188386)
- [NOG protein co-treated with entinostat co-treated with dorsomorphin co-treated with 4-(5-benzo(1,3)dioxol-5-yl-4-pyridin-2-yl-1H-imidazol-2-yl)benzamide] results in increased expression of C8ORF34 mRNA (PMID 27188386)
